The Oncogenic Action of L-2-Hydroxyglutarate in Hydroxyglutaric aciduria (SMP0002358, PW002451)

Organism: Homo sapiens
Category: Metabolite Pathway / Disease

Summary:
Hydroxyglutaric aciduria is a rare genetic disorder. Both isoforms are believed to have autosomal recessive inheritance. The compound 2-hydroxyglutarate is the product of gain-of-function mutations producing mutIDH1 and mutIDH2 in the cytosolic and mitochondrial isoforms of isocitrate dehydrogenase (IDH). This compound is derived from the TCA cycle. The compound 2-hydroxyglutarate shares enough structural similarity to 2-oxogluratate (2OG) to inhibit a range of 2OG-dependent dioxygenases, including histone lysine demethylases (KDMs) and the ten-eleven translocation (TET) family of 5-methylcytosine (5mC) hydroxylases. This results in modulations of HIF-mediated hypoxia responses and alterations in gene expression through global epigenetic remodelling that may contribute to malignant transformation. L-2-hydroxyglutarate dehydrogenase (L2HGDH) converts L-2-hydroxyglutarate to α-ketoglutaric acid. L-2-Hydroxyglutarate is an oncometabolite and is produced by gain-of-function IDH mutations. When IDH is mutated, L-2-Hydroxyglutaric acid production is increased. L-2-hydroxyglutarate is a competitive inhibitor of 2OG-dependent dioxygenases resulting in genetic changes and malignancies.

Proteins:
Mitochondrial pyruvate carrier 1 (MPC1, Q9Y5U8); Succinate dehydrogenase [ubiquinone] flavoprotein subunit, mitochondrial (SDHA, P31040); Isocitrate dehydrogenase [NADP], mitochondrial (IDH2, P48735); mutant Isocitrate dehydrogenase 2 [NADP], mitochondrial (IDH2, H0YLL5); NADP+-specific isocitrate dehydrogenase (IDH1, Q9H302); Succinate dehydrogenase [ubiquinone] cytochrome b small subunit, mitochondrial (SDHD, O14521); Succinate dehydrogenase cytochrome b560 subunit, mitochondrial (SDHC, Q99643); Pyruvate dehydrogenase E1 component subunit beta, mitochondrial (PDHB, P11177); Pyruvate carboxylase, mitochondrial (PC, P11498); L-2-hydroxyglutarate dehydrogenase, mitochondrial (L2HGDH, Q9H9P8); Aconitate hydratase, mitochondrial (ACO2, Q99798); Cytoplasmic aconitate hydratase (ACO1, P21399); Glutaminase liver isoform, mitochondrial (GLS2, Q9UI32); Dihydrolipoyllysine-residue succinyltransferase component of 2-oxoglutarate dehydrogenase complex, mitochondrial (DLST, P36957); Glutamate dehydrogenase 1, mitochondrial (GLUD1, P00367); Succinyl-CoA ligase [GDP-forming] subunit beta, mitochondrial (SUCLG2, Q96I99); Succinyl-CoA ligase [ADP/GDP-forming] subunit alpha, mitochondrial (SUCLG1, P53597); Isocitrate dehydrogenase [NAD] subunit alpha, mitochondrial (IDH3A, P50213); Isocitrate dehydrogenase [NADP] cytoplasmic (IDH1, O75874); Isocitrate dehydrogenase [NAD] subunit gamma, mitochondrial (IDH3G, P51553); Isocitrate dehydrogenase [NAD] subunit beta, mitochondrial (IDH3B, O43837); Fumarate hydratase, mitochondrial (FH, P07954); Probable 2-oxoglutarate dehydrogenase E1 component DHKTD1, mitochondrial (DHTKD1, Q96HY7); Pyruvate dehydrogenase E1 component subunit alpha, somatic form, mitochondrial (PDHA1, P08559); Citrate synthase, mitochondrial (CS, O75390); Dihydrolipoyllysine-residue acetyltransferase component of pyruvate dehydrogenase complex, mitochondrial (DLAT, P10515); Dihydrolipoyl dehydrogenase, mitochondrial (DLD, P09622); Succinate dehydrogenase [ubiquinone] iron-sulfur subunit, mitochondrial (SDHB, P21912)

Metabolites:
2-Hydroxyglutarate; Acetyl-CoA; Adenosine diphosphate; Adenosine triphosphate; Ammonia; Ammonium; Carbon dioxide; Citric acid; Coenzyme A; Coenzyme Q10; FAD; FADH; Fumaric acid; Guanosine diphosphate; Guanosine triphosphate; Hydrogen Ion; Hydrogen carbonate; Isocitric acid; L-2-Hydroxyglutaric acid; L-Glutamic acid; L-Glutamine; L-Malic acid; NAD; NADH; NADP; NADPH; Oxalacetic acid; Oxoglutaric acid; Phosphate; Pyruvic acid; QH2; Succinic acid; Succinyl-CoA; Water; cis-Aconitic acid

Steps:
1. Transport: Pyruvic acid [Cytosol] => Pyruvic acid [Mitochondrial Matrix]; transporter: Mitochondrial pyruvate carrier 1 (MPC1)
2. Pyruvic acid + Adenosine triphosphate + Hydrogen carbonate => Oxalacetic acid + Phosphate + Adenosine diphosphate; catalysed by Pyruvate carboxylase, mitochondrial (PC); EC 6.4.1.1; in Mitochondrial Matrix
3. Pyruvic acid + Coenzyme A + NAD => Acetyl-CoA + Carbon dioxide + NADH; catalysed by Pyruvate dehydrogenase complex (DLAT, PDHB, DLD, PDHA1); EC 1.2.4.1; in Mitochondrial Matrix
4. Acetyl-CoA + Water + Oxalacetic acid => Coenzyme A + Citric acid; catalysed by Citrate synthase, mitochondrial (CS); EC 2.3.3.1; in Mitochondrial Matrix
5. Citric acid <=> Water + cis-Aconitic acid; catalysed by Aconitate hydratase, mitochondrial (ACO2); EC 4.2.1.3; in Mitochondrion
6. Water + cis-Aconitic acid <=> Isocitric acid; catalysed by Aconitate hydratase, mitochondrial (ACO2); EC 4.2.1.3; in Mitochondrion
7. NADP + Isocitric acid => Oxoglutaric acid + NADPH; catalysed by Isocitrate dehydrogenase [NADP], mitochondrial (IDH2); EC 1.1.1.42
8. Oxoglutaric acid + NADPH => NADP + L-2-Hydroxyglutaric acid; catalysed by NADP+-specific isocitrate dehydrogenase (IDH1)
9. Oxoglutaric acid + NADPH => NADP + L-2-Hydroxyglutaric acid; catalysed by mutant Isocitrate dehydrogenase 2 [NADP], mitochondrial (IDH2)
10. Ammonium + Oxoglutaric acid + Hydrogen Ion + NADPH => L-Glutamic acid + Water + NADP; catalysed by Glutamate dehydrogenase 1, mitochondrial (GLUD1)
11. Oxoglutaric acid + NADP => NADPH + 2-Hydroxyglutarate; catalysed by L-2-hydroxyglutarate dehydrogenase, mitochondrial (L2HGDH)
12. NADH + Oxoglutaric acid => NAD + L-2-Hydroxyglutaric acid; catalysed by L-2-hydroxyglutarate dehydrogenase, mitochondrial (L2HGDH); EC 1.1.99.2
13. Coenzyme A + Oxoglutaric acid + NAD => Succinyl-CoA + Carbon dioxide + NADH + Hydrogen Ion; catalysed by Oxoglutarate dehydrogenase complex (DHTKD1, DLST, DLD); EC 1.2.4.2; in Mitochondrial Matrix
14. Succinyl-CoA + Phosphate + Guanosine diphosphate <=> Succinic acid + Coenzyme A + Guanosine triphosphate; catalysed by Succinyl-CoA ligase (SUCLG2, SUCLG1); in Mitochondrial Matrix
15. Coenzyme Q10 + Succinic acid + FAD <=> Fumaric acid + FADH + QH2; catalysed by Succinate dehydrogenase (SDHC, SDHB, SDHD, SDHA); EC 1.3.5.1; in Mitochondrial Inner Membrane
16. NADP + Isocitric acid <=> Oxoglutaric acid + NADPH; catalysed by Isocitrate dehydrogenase [NADP] cytoplasmic (IDH1)
17. Isocitric acid + NAD => Carbon dioxide + Oxoglutaric acid + NADH + Hydrogen Ion; catalysed by Isocitrate dehydrogenase (IDH3G, IDH3B, IDH3A); EC 1.1.1.41; in Mitochondrial Matrix
18. Citric acid => Isocitric acid; catalysed by Cytoplasmic aconitate hydratase (ACO1); EC 4.2.1.3
19. L-Malic acid + NAD <=> Oxalacetic acid + NADH + Hydrogen Ion; in Mitochondrial Matrix
20. Water + L-Glutamine => L-Glutamic acid + Ammonia; catalysed by Glutaminase liver isoform, mitochondrial (GLS2); EC 3.5.1.2
21. L-Malic acid <=> Fumaric acid + Water; catalysed by Fumarate hydratase, mitochondrial (FH); EC 4.2.1.2; in Mitochondrial Matrix

Linked pathways:
Glycolysis (SMP0000040) via Pyruvic acid; Mitochondrial Electron Transport Chain (SMP0000355) via FADH

References:
PMID 25406093, PMID 23812428, PMID 25825982, PMID 25182153, PMID 15314137, PMID 2227443, PMID 2748588, PMID 3034892, PMID 2323578, PMID 1702713, PMID 2376596, PMID 16554811, PMID 3174635, PMID 3191998, PMID 8406489, PMID 3693355, PMID 3278312, PMID 9809442, PMID 12549038